type III secretion hrp pilus HrpE
KEGG ortholog K18375
Symbol: hrpE

## Modules
- Xanthomonas spp. pathogenicity signature, T3SS and effectors (M00660)

## Functional classification
- KEGG Orthology (KO) > Brite Hierarchies > Protein families: signaling and cellular processes > Secretion system
- Secretion system > Type III secretion system > Type III secretion related proteins

## References
- Weber E et al. The type III-dependent Hrp pilus is required for productive interaction of Xanthomonas campestris pv. vesicatoria with pepper host plants. J Bacteriol 187:2458-68 (2005) doi:10.1128/JB.187.7.2458-2468.2005
